Automatic matches of the figure's words to Homo sapiens gene names (unchecked): GTS, UAP1, OGT, OGA
Automatic matches of the figure's words to Mus musculus gene names (unchecked): Hk, Uap1, Ogt, Oga, st

Caption: Glucose imported into the cells is rapidly phosphorylated to glucose-6-phosphate and converted to fructose-6-phosphate, which is subsequently metabolized to glucosamine-6-phosphate by L-glutamine-D-fructose 6-phosphate amidotransferase (GFAT). Synthesis of glucosamine-6-phosphate is dependent on availability of glutamine, which is formed by glutamine synthetase (GTS). Glucosamine-6-phosphate is subsequently metabolized by glucosamine 6-phosphate N-acetyltransferase (Emeg32) to N-acetylglucosamine-6-phosphate, which is converted to N-acetylglucosamine-1-phosphate by Phosphoacetylglucosamine mutase (Agm1) and the synthesis of UDP- uridine-diphosphate-N-acetylglucosamine (UDP-GlcNAc) is catalyzed by UDP-N-acetylglucosamine pyrophosphorylase (Uap1). Flux through the HBP can be increased with glucosamine, which is phosphorylated by hexokinase (HK) to form glucosamine 6-phosphate thereby bypassing GFAT. UDP-GlcNAc is the obligatory substrate for OGT (uridine-diphospho-N-acetylglucosamine: polypeptide β-N-acetylglucosaminyltransferase) leading to the formation of O-linked ß-N-acetylglucosamine (O-GlcNAc)-modified proteins. ß-N-acetylglucosaminidase (OGA) catalyzes the removal of O-GlcNAc from the proteins.
Paper: Protein O-linked ß-N-acetylglucosamine: A novel effector of cardiomyocyte metabolism and function. Victor M. Darley-Usmar, et al. J Mol Cell Cardiol. ;52(3):538-549. PMC3928598, F1
Pathway figure: Protein O-linked ß-N-acetylglucosamine: A novel effector of cardiomyocyte metabolism and function
